2-(1H-indazol-4-yl)-6-(4-methanesulfonylpiperazin-1-ylmethyl)-4-morpholin-4-ylthieno(3,2-d)pyrimidine
Mus musculus, Comparative Toxicogenomics Database, MeSH C532162

2-(1H-indazol-4-yl)-6-(4-methanesulfonylpiperazin-1-ylmethyl)-4-morpholin-4-ylthieno(3,2-d)pyrimidine results in decreased phosphorylation of protein:
- Akt1s1, Ndrg1 (PMID 20880397)
- Akt1 (PMID 20522663)
- Sgk1 (PMID 21407213)

2-(1H-indazol-4-yl)-6-(4-methanesulfonylpiperazin-1-ylmethyl)-4-morpholin-4-ylthieno(3,2-d)pyrimidine results in decreased expression of protein modified form:
- Rps6 (PMID 29384525)

Interactions in context:
- ABCB1A protein affects the reaction [2-(1H-indazol-4-yl)-6-(4-methanesulfonylpiperazin-1-ylmethyl)-4-morpholin-4-ylthieno(3,2-d)pyrimidine results in decreased phosphorylation of AKT1 protein] (PMID 20522663)
- ABCB1B protein affects the reaction [2-(1H-indazol-4-yl)-6-(4-methanesulfonylpiperazin-1-ylmethyl)-4-morpholin-4-ylthieno(3,2-d)pyrimidine results in decreased phosphorylation of AKT1 protein] (PMID 20522663)
- ABCG2 protein affects the reaction [2-(1H-indazol-4-yl)-6-(4-methanesulfonylpiperazin-1-ylmethyl)-4-morpholin-4-ylthieno(3,2-d)pyrimidine results in decreased phosphorylation of AKT1 protein] (PMID 20522663)
- ABCG2 protein affects the transport of 2-(1H-indazol-4-yl)-6-(4-methanesulfonylpiperazin-1-ylmethyl)-4-morpholin-4-ylthieno(3,2-d)pyrimidine (PMID 20522663)
- tryptoquivaline inhibits the reaction [ABCG2 protein affects the transport of 2-(1H-indazol-4-yl)-6-(4-methanesulfonylpiperazin-1-ylmethyl)-4-morpholin-4-ylthieno(3,2-d)pyrimidine] (PMID 20522663)
- 2-(1H-indazol-4-yl)-6-(4-methanesulfonylpiperazin-1-ylmethyl)-4-morpholin-4-ylthieno(3,2-d)pyrimidine inhibits the reaction [INS1 protein results in increased phosphorylation of AKT1 protein] (PMID 20880397)
- LEPR affects the reaction [2-(1H-indazol-4-yl)-6-(4-methanesulfonylpiperazin-1-ylmethyl)-4-morpholin-4-ylthieno(3,2-d)pyrimidine results in decreased phosphorylation of AKT1 protein] (PMID 22949526)
- 2-(1H-indazol-4-yl)-6-(4-methanesulfonylpiperazin-1-ylmethyl)-4-morpholin-4-ylthieno(3,2-d)pyrimidine inhibits the reaction [INS1 protein results in increased phosphorylation of AKT1S1 protein] (PMID 20880397)
- 2-(1H-indazol-4-yl)-6-(4-methanesulfonylpiperazin-1-ylmethyl)-4-morpholin-4-ylthieno(3,2-d)pyrimidine inhibits the reaction [INS1 protein results in increased phosphorylation of NDRG1 protein] (PMID 20880397)
- 2-(1H-indazol-4-yl)-6-(4-methanesulfonylpiperazin-1-ylmethyl)-4-morpholin-4-ylthieno(3,2-d)pyrimidine inhibits the reaction [INS1 protein results in increased phosphorylation of SLC12A3 protein] (PMID 22949526)
- 2-(1H-indazol-4-yl)-6-(4-methanesulfonylpiperazin-1-ylmethyl)-4-morpholin-4-ylthieno(3,2-d)pyrimidine inhibits the reaction [INS1 protein results in increased transport of Sodium] (PMID 20880397)
- PTPN11 protein mutant form results in increased susceptibility to 2-(1H-indazol-4-yl)-6-(4-methanesulfonylpiperazin-1-ylmethyl)-4-morpholin-4-ylthieno(3,2-d)pyrimidine (PMID 22315502)
- tipifarnib promotes the reaction [PTPN11 protein mutant form results in increased susceptibility to 2-(1H-indazol-4-yl)-6-(4-methanesulfonylpiperazin-1-ylmethyl)-4-morpholin-4-ylthieno(3,2-d)pyrimidine] (PMID 22315502)

Effects on cell and tissue processes:
- 2-(1H-indazol-4-yl)-6-(4-methanesulfonylpiperazin-1-ylmethyl)-4-morpholin-4-ylthieno(3,2-d)pyrimidine inhibits the reaction [MTOR gene mutant form results in increased activation of protein kinase B activity], in Pancreas, Cell Line, Tumor (PMID 29384525)
- 2-(1H-indazol-4-yl)-6-(4-methanesulfonylpiperazin-1-ylmethyl)-4-morpholin-4-ylthieno(3,2-d)pyrimidine results in decreased activation of protein kinase B activity, in Pancreas, Cell Line, Tumor (PMID 29384525)
- 2-(1H-indazol-4-yl)-6-(4-methanesulfonylpiperazin-1-ylmethyl)-4-morpholin-4-ylthieno(3,2-d)pyrimidine promotes the reaction [sapanisertib results in increased negative regulation of cell population proliferation], in Pancreas, Cell Line, Tumor (PMID 29384525)
- 2-(1H-indazol-4-yl)-6-(4-methanesulfonylpiperazin-1-ylmethyl)-4-morpholin-4-ylthieno(3,2-d)pyrimidine results in increased negative regulation of cell population proliferation, in Pancreas, Cell Line, Tumor (PMID 29384525)
- 2-(1H-indazol-4-yl)-6-(4-methanesulfonylpiperazin-1-ylmethyl)-4-morpholin-4-ylthieno(3,2-d)pyrimidine results in increased positive regulation of cell death, in Mammary Glands, Animal, Cells, Cultured (PMID 25330770)
